NFKB signaling pathway with genes associated with objective PNMS
DNA methylation mediates the effect of exposure to prenatal maternal stress on cytokine production in children at age 13½ years: Project Ice Storm. Lei Cao-Lei, et al. Clin Epigenetics. 2016;8:54. PMC4866030, F1

NF-κB signaling pathway with genes associated with objective PNMS. Among the 20 genes selected from NF-κB signaling pathway, DDR1, FLT1, IGF1R, IL1R2, LCK, LTA, MAP4K4, NFKBIA, PIK3CD, TGFBR2, TNFAIP3, and ZAP70 were greater methylated; BCL10, LTBR, MAP3K14, PIK3R2, PRKCZ, TLR6 and TRAF5 were lesser methylated; TNFRSF1B was either greater or lesser methylated depending on the different CpG sites. The gene family A20 (TNFAIP3), growth factor receptor (DDR1, FLT1, IGF1R, and TGFBR2), IkB (NFKBIA), LCK, LTA, and ZAP70 are highlighted in red. The gene family BCL10, LTBR, MEKK3/NIK (MAP3K14), PRKCZ, TRAF2/3/5, and TRAF5/6 are highlighted in green. The gene family IL-1R/TLR (IL1R2 and TLR6), NIK (MAP3K14 and MAP4K4), P13K (PIK3CD and PIK3R2), and TNFR (TNFRSF1B) are highlighted in orange.

Candidate Homo sapiens genes, from OCR of the figure and alias matching: EGF, NGF, TGFA, CD40, TANK, TIRAP, MYD88, PELI1, PLCG2, TAB2, TAB3, CARD11, RELB, RELA, GSK3B
